A lipid-related gene of Homo sapiens (LIPID MAPS Proteome Database).

Summary: This gene encodes a member of the retinoic acid (RA, a form of vitamin A) binding protein family and lipocalin/cytosolic fatty-acid binding protein family. The protein is a cytosol-to-nuclear shuttling protein, which facilitates RA binding to its cognate receptor complex and transfer to the nucleus. It is involved in the retinoid signaling pathway, and is associated with increased circulating low-density lipoprotein cholesterol. Alternatively spliced transcript variants encoding the same protein have been found for this gene.[provided by RefSeq, Dec 2010]
Function: Transports retinoic acid to the nucleus. Regulates the access of retinoic acid to the nuclear retinoic acid receptors.
Induction: By retinoic acid.
Ptm: Sumoylated in response to retinoic acid binding, sumoylation is critical for dissociation from ER and subsequent nuclear translocation.
Similarity: Belongs to the calycin superfamily. Fatty-acid binding protein (FABP) family.
Subcellular Location: Cytoplasm. Endoplasmic reticulum. Nucleus. Note=Upon ligand binding, a conformation change exposes a nuclear localization motif and the protein is transported into the nucleus.
Subunit: Interacts with RXR and RARA (By similarity). Interacts with importin alpha. {ECO
Reactome pathways: Import of palmitoyl-CoA into the mitochondrial matrix; Pyruvate metabolism; Regulation of pyruvate dehydrogenase (PDH) complex
GO function: retinal binding (IEA); retinoid binding (TAS); retinol binding (IEA); transporter activity (IEA)
GO process: epidermis development (TAS); regulation of transcription, DNA-templated (TAS); signal transduction (TAS)
GO component: cytoplasm (IDA); endoplasmic reticulum (IEA); extracellular vesicular exosome (IDA); nucleus (IDA)
Domains: Calycin; Calycin-like; Cytosolic fatty-acid binding; Lipocalin/cytosolic fatty-acid binding domain

Together, these records describe CRABP2, cellular retinoic acid binding protein 2 (Homo sapiens).